A Combined Pathway and Regional Heritability Analysis Indicates NETRIN1 Pathway Is Associated With Major Depressive Disorder
A Combined Pathway and Regional Heritability Analysis Indicates NETRIN1 Pathway Is Associated With Major Depressive Disorder. Yanni Zeng, et al. Biol Psychiatry. 2017 Feb 15;81(4):336-346. PMC5262437, Figure 1

The analytical pipeline, its application in identifying associated pathways with major depressive disorder (MDD) and its findings in two independent samples: Generation Scotland: The Scottish Family Health Study (GS:SFHS) and Psychiatric Genomics Consortium (PGC:MDD). (A) Design of the analytical pipeline. In the pipeline, pathway analysis was performed for 1035 pathways, significant pathways were analyzed with multilevel regional heritability analyses (RHAs) in the framework of genomic restricted maximum likelihood (GREML) analysis to quantify and localize the genetic effects on MDD. In pathway analysis, GRASS was applied to the phenotype and genotype data of 6455 individuals from the GS:SFHS sample. MAGENTA was applied to the summary data from PGC:MDD genome-wide association studies (GWASs) on 18,759 individuals. (B) The findings by the analytical pipeline in the two samples. The NETRIN1 signaling pathway was identified as an associated pathway with MDD, and the association signals were localized to its gene DCC and the subregion level. h2, heritability; Sig, significant; SNP, single nucleotide polymorphism.
